Organism: Homo sapiens
Type: enzyme
EC: 2.7.11.1
Location: Cytoplasm (Probable); Nucleus (Probable)
General function: Involved in protein kinase activity
Specific function: May act as a mediator of stress-activated signals
Domains: Pkinase (PF00069)

Associated metabolites
Adenosine triphosphate; ADP

Gene Ontology
Function: binding; protein serine/threonine kinase activity; protein kinase activity; catalytic activity; transferase activity; transferase activity, transferring phosphorus-containing groups; atp binding; adenyl ribonucleotide binding; kinase activity; adenyl nucleotide binding; purine nucleoside binding; nucleoside binding
Process: protein amino acid phosphorylation; metabolic process; phosphate metabolic process; phosphorylation; cellular metabolic process; phosphorus metabolic process

References
PMID 19608861, PMID 19690332, PMID 19369195, PMID 17081983, PMID 18088087, PMID 19413330, PMID 16964243, PMID 17487921, PMID 10980603

Protein: STE20/SPS1-related proline-alanine-rich protein kinase (gene STK39, UniProt Q9UEW8, HMDBP01431, locus 2q24.3); also called DCHT, Serine/threonine-protein kinase 39, Ste-20-related kinase